Causal activity model. Organism: Danio rerio.

1. activity of c3a.3 [PMID 29572872]
   is causally upstream of or within immune response [PMID 29572872]
2. activity of c6.1 [PMID 29572872]
   is causally upstream of or within immune response [PMID 29572872]
3. activity of ccl20a.3 [PMID 29572872]
   is causally upstream of or within immune response [PMID 29572872]
4. activity of ccl34a.4 [PMID 29572872]
   is causally upstream of or within immune response [PMID 29572872]
5. activity of cfb [PMID 29572872]
   is causally upstream of or within immune response [PMID 29572872]
6. activity of c9 [PMID 29572872]
   is causally upstream of or within immune response [PMID 29572872]
7. activity of il11a [PMID 29572872]
   is causally upstream of or within immune response [PMID 29572872]
8. activity of tnfb [PMID 29572872]
   is causally upstream of or within immune response [PMID 29572872]
9. activity of tnfa [PMID 29572872]
   is causally upstream of or within immune response [PMID 29572872]
10. activity of il10 [PMID 29572872]
   is causally upstream of or within immune response [PMID 29572872]
11. activity of c3a.3 [PMID 29572872]
   is causally upstream of or within defense response to bacterium [PMID 29572872]
12. activity of c6.1 [PMID 29572872]
   is causally upstream of or within defense response to bacterium [PMID 29572872]
13. activity of c9 [PMID 29572872]
   is causally upstream of or within defense response to bacterium [PMID 29572872]
14. activity of ccl20a.3 [PMID 29572872]
   is causally upstream of or within defense response to bacterium [PMID 29572872]
15. activity of ccl34a.4 [PMID 29572872]
   is causally upstream of or within defense response to bacterium [PMID 29572872]
16. activity of cfb [PMID 29572872]
   is causally upstream of or within defense response to bacterium [PMID 29572872]
17. activity of il10 [PMID 29572872]
   is causally upstream of or within defense response to bacterium [PMID 29572872]
18. activity of il11a [PMID 29572872]
   is causally upstream of or within defense response to bacterium [PMID 29572872]
19. activity of tnfa [PMID 29572872]
   is causally upstream of or within defense response to bacterium [PMID 29572872]
20. activity of tnfb [PMID 29572872]
   is causally upstream of or within defense response to bacterium [PMID 29572872]

Gene products: c3a.3, c6.1, c9, ccl20a.3, ccl34a.4, cfb, il10, il11a, tnfa, tnfb

Model: response to bacteria